Possible Homo sapiens genes, matched automatically to the figure's text: SELE, CYP1A2, PGR, PRKACA, F2, GSTP1, ACHE, CHRM2, CDK2, KCNMA1, CHRM1, CHRM3, INSR, PIK3CG, NOS3, PTPN1, MMP1, PRSS1, AR, GSTM1, GABRA2, PTGS1, CHEK1, RXRA, JUN, GABRA1, TH

Caption: Summary of network pharmacology. (a) The signaling pathways of the 10 drug components and their corresponding targets. (b) Targets and their corresponding pathway.
Paper: Explore the Therapeutic Composition and Mechanism of Schisandra chinensis-Acorus tatarinowii Schott on Alzheimer's Disease by Using an Integrated Approach on Chemical Profile, Network Pharmacology, and UPLC-QTOF/MS-Based Metabolomics Analysis. Jian Chen, et al. Oxid Med Cell Longev. 2022;2022:6362617. PMC9293517, F5
Pathway figure: Explore the Therapeutic Composition and Mechanism of Schisandra chinensis-Acorus tatarinowii Schott on Alzheimer's Disease by Using an Integrated Approach on Chemical Profile, Network Pharmacology, and UPLC-QTOF/MS-Based Metabolomics Analysis
